PCP2 (Purkinje cell protein 2)
Signalling relations curated in SPIKE. Organism: Homo sapiens.

- Interacts with: EWSR1 (Y2H) [PMID 16189514]; TSEN15 (Y2H) [PMID 16189514]